EC 4.2.1.105: 2-hydroxyisoflavanone dehydratase

Class: Lyases (EC 4.-.-.-) > Carbon-oxygen lyases (EC 4.2.-.-) > Hydro-lyases (EC 4.2.1.-)
Reaction catalysed:
- (2R,3S)-2,4',7-trihydroxyisoflavanone = daidzein + H2O + H(+)
- 2-hydroxy-2,3-dihydrogenistein = genistein + H2O + H(+)
Rhea reactions: (2R,3S)-2,4',7-trihydroxyisoflavanone = daidzein + H2O + H(+) (RHEA:16445); 2-hydroxy-2,3-dihydrogenistein = genistein + H2O + H(+) (RHEA:36803)
Comments:
- Catalyzes the final step in the formation of the isoflavonoid skeleton.
- The reaction also occurs spontaneously.
Pathways recorded on its proteins:
- Secondary metabolite biosynthesis; flavonoid biosynthesis (2)

Swiss-Prot proteins (2 in 2 organisms):
- Glycine max (Soybean) (Glycine hispida): HIDH (Q5NUF3)
- Glycyrrhiza echinata (Licorice): HIDM (Q5NUF4)
